Kinetic measurements of one enzymatic reaction
Candida tenuis: aldehyde reductase (EC 1.1.1.21).
  reverse direction; rate law Michaelis-Menten; recombinant; pH 7, 25 °C; kcat/Km(Methylglyoxal) 1520 M^-1 s^-1, kcat 10.8 s^-1
Escherichia coli: glycerol dehydrogenase (EC 1.1.1.6).
  reverse direction; rate law Michaelis-Menten; recombinant; pH 7, 25 °C; kcat 6.1 s^-1, kcat/Km(Methylglyoxal) 1.22e+04 M^-1 s^-1, Km(Methylglyoxal) 0.0005 M, concentration(Methylglyoxal) 0.0001 to 0.01 M, concentration(unknown compound) 0.002 mg/ml, concentration(NADH) 0.0001 M
Rattus norvegicus: methylglyoxal reductase (NADH-dependent) (EC 1.1.1.78). Source: THE METABOLISM OF LACTALDEHYDE. VII. THE OXIDATION OF D-LACTALDEHYDE IN RAT LIVER (PMID 14323585).
  forward direction; tissue liver; pH 10; concentration(Lactaldehyde) 0.067 M, concentration(NAD+) 0.00067 M, Km(Lactaldehyde) 0.13 M
  forward direction; tissue liver; pH 10; Km(NAD+) 3.4e-05 M, concentration(NAD+) 0.00067 M, concentration(Lactaldehyde) 0.067 M
  forward direction; tissue liver; inhibited by p-Chloromercuribenzoate; concentration(Lactaldehyde) 0.067 M, IC50(p-Chloromercuribenzoate) 1e-05 M, concentration(NAD+) 0.00067 M
  forward direction; tissue liver; inhibited by Iodoacetic acid; concentration(NAD+) 0.00067 M, concentration(Lactaldehyde) 0.067 M, IC50(Iodoacetic acid) 1e-05 M
  forward direction; tissue liver; inhibited by N-Ethylmaleimide; IC50(N-Ethylmaleimide) 1.3e-06 M, concentration(NAD+) 0.00067 M, concentration(Lactaldehyde) 0.067 M

Reaction: NAD+ + Lactaldehyde <-> NADH + H+ + Methylglyoxal (SABIO-RK)
Pathways: Pyruvate metabolism
KEGG Reaction: R02531
MetaNetX Reaction: MNXR152942